baicalein
organism not stated, Comparative Toxicogenomics Database, MeSH C006680

Baicalein results in increased expression of mRNA:
- ABCB1, CYP3A4 (PMID 25625231)

Baicalein results in decreased activity of protein:
- ALOX12 (PMID 12582831)
- XDH (PMID 34044073)

Interactions in context:
- baicalein inhibits the reaction [Tetrachlorodibenzodioxin results in increased activity of AHR protein] (PMID 14646185)
- [baicalein results in decreased activity of XDH protein] which results in decreased chemical synthesis of Uric Acid (PMID 34044073)
- [baicalein results in decreased activity of XDH protein] which results in decreased oxidation of Xanthine (PMID 34044073)
